Reaction: H2O + 7-Ethyl-10-[4-N-(5-aminopentanoic acid)-1-piperidino] carbonyloxycamptothecin <-> SN-38 + 4-((4-Carboxybutyl)amino)piperidine-1-carboxylic acid (SABIO-RK)

Homo sapiens: carboxylesterase (EC 3.1.1.1), CES2 (Q4G0E9). Source: Hydrolysis of irinotecan and its oxidative metabolites, 7-ethyl-10-[4-N-(5-aminopentanoic acid)-1-piperidino] carbonyloxycamptothecin and 7-ethyl-10-[4-(1-piperidino)-1-amino]-carbonyloxycamptothecin, by human carboxylesterases CES1A1, CES2, and a newly expressed carboxylesterase isoenzyme, CES3 (PMID 15100172).
  - 7-Ethyl-10-[4-N-(5-aminopentanoic acid)-1-piperidino] carbonyloxycamptothecin + H2O => 4-((4-Carboxybutyl)amino)piperidine-1-carboxylic acid + SN-38; tissue liver; rate law Michaelis-Menten; pH 7, 37 °C; Km(7-Ethyl-10-[4-N-(5-aminopentanoic acid)-1-piperidino] carbonyloxycamptothecin) 0.00027 ± 5e-05 M, concentration(7-Ethyl-10-[4-N-(5-aminopentanoic acid)-1-piperidino] carbonyloxycamptothecin) 0 to 0.001 M, kcat/Km(7-Ethyl-10-[4-N-(5-aminopentanoic acid)-1-piperidino] carbonyloxycamptothecin) 0.25 M^-1 s^-1, kcat 4.083e-05 s^-1